MNXR197727: Galactofuranosyltransferase (LPS O16 antigen biosynthesis)

Reaction: UDP (MNXM1102128) + Galactofuranosyl-glucosyl-O-acetyl-rhamanosyl-N-acetylglucosamyl-undecaprenyl diphosphate (MNXM1371918) + H(+) (MNXM1) = UDP-alpha-D-galactofuranose (MNXM1102185) + Glucosyl-O-acetyl-rhamanosyl-N-acetylglucosamyl-undecaprenyl diphosphate (MNXM1371930)
Mass and charge balanced.

The same reaction in each source database:
- BiGG O16GALFT (Galactofuranosyltransferase (LPS O16 antigen biosynthesis)): Galactofuranosyl-glucosyl-O-acetyl-rhamanosyl-N-acetylglucosamyl-undecaprenyl diphosphate + H+ + UDP C9H11N2O12P2 = Glucosyl-O-acetyl-rhamanosyl-N-acetylglucosamyl-undecaprenyl diphosphate + UDP-D-galacto-1,4-furanose
